MMP25-AS1 (Homo sapiens): relations recorded in Comparative Toxicogenomics Database

MMP25-AS1 is affected by acrylamide [PMID 32763439]; cadmium atom [PMID 35301059].